The Uncharacterized Prokaryotic Membrane Protein-2 (UPMP2) Family (TC 9.B.396)
============================================================

Transporter Classification Database family. Class 9: Incompletely Characterized Transport Systems; subclass 9.B: Putative transport proteins.

The Uncharacterized Prokaryotic Membrane Protein-2 (UPMP2) Family

UPMP2 family proteins vary in size and topology. Some are about 230 aas with 6 TMSs; others are larger (~1000 aas with 7 N-terminal TMSs and a large C-terminal hydrophilic domain, and others are about 740 aas with 12 or 13 TMSs. These last mentioned proteins have the first 6 TMSs that belong to family 9.B.396, and the last 7 TMSs are homologous to members of the MFS (2.A.1).